A drug group

Name of this drug group: Givosiran
KEGG drug group DG03084

[Members]
* D11702  Givosiran (USAN/INN)
* D11708  Givosiran sodium (JAN)  <JP/US>

[Comment]
* ATC code: A16AX16
